Oil biosynthesis in canola (Brassica napus); detailing the main metabolic steps from de novo fatty acid synthesis in plastids to triacylglycerol (TAG) assembly in the endoplasmic reticulum (ER)
A Brief History of Canola Genetic Gains: From Classical Breeding to Genome Editing. Maryam Azhar, et al. Physiol Plant. 2025 Nov 19;177(6). PMC12628121, F1

Schematic representation of oil biosynthesis in canola (Brassica napus); detailing the main metabolic steps from de novo fatty acid synthesis in plastids to triacylglycerol (TAG) assembly in the endoplasmic reticulum (ER). Plastidial Pyruvate Dehydrogenase Complex (PDC) converts pyruvate into Acetyl‐CoA, followed by the action of Acetyl‐CoA Carboxylase (ACCase) to convert Acetyl‐CoA to Malonyl‐CoA. Malonyl‐CoA: ACP malonyltransferase (MCMT) further converts Malonyl CoA to Malonyl ACP, followed by elongation and reduction reactions catalyzed by Fatty Acid Synthase (FAS) to produce C16:0 and C18:0 ACP chains, which are then desaturated by Stearoyl‐ACP Desaturase (SAD) into C18:1ACP. These acyl‐ACP chains are hydrolyzed by thioesterases to release free fatty acids, which are later activated to acyl‐CoA by Long‐chain Acyl‐CoA Synthetase (LACS) and transported to ER. The acyl‐CoA pool (in step 7) acts as the central substrate source for TAG assembly via the Kennedy pathway. Other than direct incorporation (7a), It receives elongated products such as very long‐chain fatty acids (VLCFAs) including erucic acid by the Fatty Acid Elongase complex 1 (FAE1) action (7c), and FAD2/FAD3‐desaturated acyl chains (7b) transferred from PC through Phosphatidylcholine Diacylglycerol Cholinephosphotransferase (PDCT)‐mediated exchange (8). Arrows specify the direction of metabolic flow, with enzymes (represented by triangles) indicated at relevant steps
